Neuroprotection involving MT-RNR2 binding to a receptor complex containing IL27RA, CNTFR and IL6ST (human)
GO-CAM causal activity model. Organism: Homo sapiens.
Gene products: CNTFR, IL27RA, IL6ST, RNR2, STAT3

Activities in causal order:
1. receptor ligand activity, enabled by RNR2 [direct assay: PMID 19386761]
   input: plasma membrane signaling receptor complex [PMID 19386761]
   occurs in: extracellular region [PMID 11371646]
   part of: negative regulation of neuron apoptotic process [PMID 19386761]
   directly positively regulates (+) step 2 (humanin receptor complex signaling receptor activity) [direct assay: PMID 19386761]

2. signaling receptor activity, enabled by humanin receptor complex (made of CNTFR, IL27RA, IL6ST) [sequence similarity: GO_REF:0000024]
   occurs in: plasma membrane [PMID 19386761]
   part of: negative regulation of neuron apoptotic process [PMID 19386761]
   indirectly positively regulates (+) step 3 (STAT3 DNA-binding transcription factor activity) [sequence similarity: GO_REF:0000024]

3. DNA-binding transcription factor activity, enabled by STAT3 [direct assay: PMID 17344214]
   occurs in: nucleus [PMID 16285960]
   part of: cell surface receptor signaling pathway via STAT (part of negative regulation of neuron apoptotic process) [GO_REF:0000024]